Organism: Rattus norvegicus
Source: CORUM 5.0

Subunits:
1. Masp1
2. Mbl2

Complex: Masp1-Mbl2 complex